Curated chemical-gene interactions, Comparative Toxicogenomics Database
Organism: Danio rerio

Interactions in context:
- the compound promotes the reaction [Pentylenetetrazole results in increased expression of BDNF mRNA] (PMID 35866229)
- the compound inhibits the reaction [Pentylenetetrazole results in increased expression of FOS mRNA] (PMID 35866229)
- the compound promotes the reaction [Pentylenetetrazole results in decreased expression of OPRD1B mRNA] (PMID 35866229)
- the compound inhibits the reaction [Pentylenetetrazole results in decreased expression of OPRM1 mRNA] (PMID 35866229)

Effects on cell and tissue processes:
- the compound inhibits the reaction [Acetic Acid results in increased behavioral response to acetic acid induced pain], in Lip (PMID 30496739)
- the compound inhibits the reaction [Excitatory Amino Acid Agonists results in increased behavioral response to acetic acid induced pain], in Lip (PMID 30496739)
- the compound inhibits the reaction [Sodium Chloride results in increased behavioral response to acetic acid induced pain], in Cornea (PMID 30496739)
- the compound inhibits the reaction [Capsaicin results in increased behavioral response to chemical pain], in Lip (PMID 30496739)
- the compound inhibits the reaction [cinnamaldehyde results in increased behavioral response to chemical pain], in Lip (PMID 30496739)
- the compound inhibits the reaction [Menthol results in increased behavioral response to chemical pain], in Lip (PMID 30496739)
- the compound inhibits the reaction [Formaldehyde results in increased behavioral response to formalin induced pain], in Lip (PMID 30496739)
- the compound inhibits the reaction [[Pentylenetetrazole results in increased detection of oxidative stress] which results in increased abundance of Malondialdehyde], in Embryo, Nonmammalian (PMID 35866229)
- the compound inhibits the reaction [Pentylenetetrazole results in increased glutathione transferase activity], in Embryo, Nonmammalian (PMID 35866229)
- the compound inhibits the reaction [Pentylenetetrazole affects locomotion involved in locomotory behavior], in Embryo, Nonmammalian (PMID 35866229)
- the compound inhibits the reaction [[Pentylenetetrazole affects N-acetylneuraminate metabolic process] which results in increased abundance of N-Acetylneuraminic Acid], in Embryo, Nonmammalian (PMID 35866229)
- the compound inhibits the reaction [Pentylenetetrazole results in decreased superoxide dismutase activity], in Embryo, Nonmammalian (PMID 35866229)
- the compound inhibits the reaction [Pentylenetetrazole affects swimming behavior], in Embryo, Nonmammalian (PMID 35866229)

Compound: Morphine (MeSH D009020)
